DUSP4 (Homo sapiens): relations recorded in Comparative Toxicogenomics Database
Gene-to-gene relations here were derived automatically, often by joining two papers through a shared chemical. They need not mean that one gene acts on the other.

DUSP4 has its expression controlled by GPER1 [PMID 19153601]; NOG [PMID 27188386]; TGFB1 [PMID 30165855].
DUSP4 is affected by (-)-demecolcine [PMID 23649840]; (-)-epigallocatechin 3-gallate [PMID 16084531]; 17beta-estradiol [PMID 16202921, 19153601, 19484750, 19619570, 21185374, 30165855]; 17beta-hydroxy-5alpha-androstan-3-one [PMID 29581250]; 2,2',5,5'-tetrachlorobiphenyl [PMID 36804509]; 2,3,7,8-tetrachlorodibenzodioxine [PMID 16267337, 17101203, 19619570, 32109520]; 8-Br-cAMP [PMID 20147733]; Arsenic Trioxide [PMID 15725085]; BKM120 [PMID 36139627]; Copper [PMID 30911355]; Glyphosate [PMID 31295307]; Lactic Acid [PMID 30851411]; N-Nitrosopyrrolidine [PMID 32234424]; N-acetyl-L-cysteine [PMID 16084531]; Vincristine [PMID 23649840]; afimoxifene [PMID 19153601]; aflatoxin B1 [PMID 22100608, 27153756]; all-trans-retinoic acid [PMID 18230668, 33167477]; antimycin A [PMID 33512557]; aripiprazole [PMID 31476115]; avobenzone [PMID 31016361]; bathocuproine disulfonic acid [PMID 15477007]; benzene [PMID 19162166]; benzo[a]pyrene [PMID 19770486, 20713471, 21569818, 22228805, 27901495, 30453624 and 2 more]; benzo[a]pyrene diol epoxide I [PMID 19150397].
DUSP4 is affected by benzo[e]pyrene [PMID 30157460]; bisphenol A [PMID 26063408, 30816183, 32156529, 33670352, 34947998]; bortezomib [PMID 20977926]; butanal [PMID 26079696]; cadmium atom [PMID 22562489]; cannabidiol [PMID 33244087]; chelator [PMID 30911355]; crocidolite asbestos [PMID 25351596, 25757056]; cyclosporin A [PMID 19770486, 25562108, 27989131]; cylindrospermopsin [PMID 24921660]; cytarabine [PMID 19194470]; daidzein [PMID 16865672]; daunorubicin [PMID 26537877, 28940058]; deguelin [PMID 33512557]; dinophysistoxin 1 [PMID 28939011]; dioxygen [PMID 26516004]; dorsomorphin [PMID 27188386]; doxorubicin [PMID 26537877, 28940058, 29803840, 30031762]; entinostat [PMID 27188386]; equol [PMID 16865672]; ethyl methanesulfonate [PMID 23649840]; etoposide [PMID 29397400]; febuxostat [PMID 35866629]; fenpyroximate [PMID 33512557]; fonofos [PMID 22847954].
DUSP4 is affected by formaldehyde [PMID 20655997, 23649840]; genistein [PMID 16865672]; ionomycin [PMID 15477007, 25613284]; isoflavones [PMID 17374662]; isotretinoin [PMID 20436886]; methapyrilene [PMID 30157460]; methylmercury chloride [PMID 23458150, 28001369]; mitoxantrone [PMID 26537877, 28940058]; mono(2-ethylhexyl) phthalate [PMID 36695872]; nickel sulfate [PMID 16780908]; niclosamide [PMID 36318118]; ozone [PMID 31476115]; panobinostat [PMID 26272509, 27188386]; paracetamol [PMID 18544908, 29067470]; parathion [PMID 22847954]; phorbol 13-acetate 12-myristate [PMID 15477007, 25613284]; picoxystrobin [PMID 33512557]; potassium chromate [PMID 22714537]; pyrrolidine dithiocarbamate [PMID 15477007]; quercetin [PMID 21632981]; raloxifene hydrochloride [PMID 16497877]; rigosertib [PMID 22351695]; sodium arsenite [PMID 25199682]; sotorasib [PMID 36139627]; sulforaphane [PMID 31838189].
DUSP4 is affected by sunitinib [PMID 31533062]; tebufenpyrad [PMID 33512557]; terbufos [PMID 22847954]; testosterone [PMID 33359661]; thifluzamide [PMID 33512557]; trametinib [PMID 36139627]; trichostatin A [PMID 24935251, 26272509, 27188386, 28542535]; valproic acid [PMID 17963808, 23179753, 24383497, 24935251, 25192806, 25979313 and 4 more]; vorinostat [PMID 27188386]; zoledronic acid [PMID 24714768].